Organism: Coxiella burnetii (strain Dugway 5J108-111)

Sub-pathway: (S)-dihydroorotate from bicarbonate
Step 2 of 3: Aspartate carbamoyltransferase catalytic subunit, gene pyrB (CBUD_2195), UniProt A9KDE9, EC 2.1.3.2
  carbamoyl phosphate + L-aspartate = N-carbamoyl-L-aspartate + phosphate + H(+) [RHEA:20013]
  Evidence for the pathway: by sequence model

Sub-pathway: orotate from (S)-dihydroorotate (quinone route)
Step 1 of 1: Dihydroorotate dehydrogenase (quinone), gene pyrD (CBUD_1077), UniProt A9KCF2, EC 1.3.5.2
  (S)-dihydroorotate + a quinone = orotate + a quinol [RHEA:30187]
  Cofactors: FMN
  Location: Cell membrane; Peripheral membrane protein
  Evidence for the pathway: by sequence model

Sub-pathway: UMP from orotate
Step 2 of 2: Orotidine 5'-phosphate decarboxylase, gene pyrF (CBUD_1532), UniProt A9KCT0, EC 4.1.1.23
  orotidine 5'-phosphate + H(+) = UMP + CO2 [RHEA:11596]
  Evidence for the pathway: by sequence model

Pathway: UMP biosynthesis via de novo pathway (pyrimidine metabolism) in Coxiella burnetii (strain Dugway 5J108-111).
